Data on one enzyme class from the literature (BRENDA) (part 2 of 12)
Reaction: palmitoyl-CoA + L-carnitine = CoA + L-palmitoylcarnitine

Reaction and mechanism:
- palmitoyl-CoA + L-carnitine = CoA + L-palmitoylcarnitine (2 independent inhibitory sites); Rattus norvegicus [Kashfi 1994]
- palmitoyl-CoA + L-carnitine = CoA + L-palmitoylcarnitine (CPT I acts at 2 distinct sites, a regulatory and an active site); Rattus norvegicus [Kashfi 1994]
- palmitoyl-CoA + L-carnitine = CoA + L-palmitoylcarnitine (active site three-dimensional structure model); Rattus norvegicus [Morillas 2001]
- palmitoyl-CoA + L-carnitine = CoA + L-palmitoylcarnitine (flexible active site); Bos taurus [Fiol 1988]
- palmitoyl-CoA + L-carnitine = CoA + L-palmitoylcarnitine (random sequential mechanism); Bos taurus [Derrick 1986]
- palmitoyl-CoA + L-carnitine = CoA + L-palmitoylcarnitine (rapid-equilibrium random-order mechanism); Bos taurus [Ramsay 1987]
- palmitoyl-CoA + L-carnitine = CoA + L-palmitoylcarnitine (sigmoidal kinetics with both substrates); Bos taurus [Fiol 1984]
- palmitoyl-CoA + L-carnitine = CoA + L-palmitoylcarnitine (the catalytic triad is composed of Cys305, His473, and Asp454, with Cys305 serving as a probable nucleophile, thus acting as a site for covalent attachment of the acyl molecule and formation of a stable acyl-enzyme intermediate, mechanism); Homo sapiens [Liu 2005]

Natural substrates and products:
- CPT1-A defificiency presents as recurrent attacks of fasting hypoketotic hypoglycemia; Homo sapiens [Bonnefont 2004]
- CPT1c is necessary for the regulation of energy homeostasis, and does not catalyze acyl transfer from various fatty acyl-CoAs to carnitine; Mus musculus [Wolfgang 2006]
- CPT2 deficiency and glutaric aciduria type 2 are related; Homo sapiens [Tamaoki 2002]
- gamma-linolenic acid diet leads to several physiological effects during cancer therapy, e.g. reduction of mitochondrial metabolic activity, modification of mitochondrial outer membrane composition, increase in lipid peroxidation, cytoplasmic accumulation of acyl-CoA, reduction of CPT I activity, and malonyl-CoA sensitivity; Rattus norvegicus [Colquhoun 2002]
- participates in fatty acyl group transport into mitochondria; Rattus norvegicus, Bos taurus [Halperin 1979, Hoppel 1982]
- responsible for transferase activity on the outer side of the inner mitochondrial membrane; Bos taurus [Derrick 1986]
- the adult form of CPT2 deficiency is characterized by episodes of rhabdomyolysis triggered by prolonged exercise. The prevalent S113L mutation is found in about 50% of mutant alleles. The infantile-type CPT2 deficiency presents as severe attacks of hypoketptic hypoglycemia, occasionally associated with cardiac damage commonly responsible for sudden death before 1 year of age. In addition to theses symptoms features of brain and kidney dysorganogenesis are frequently seen in the neonatal-onset CPT2 deficiency, almost always lethal during the first month of life. 40 mutations habe been characterized in patients with the adult, infantile or neonatal form of CPT2 deficiency; Homo sapiens [Bonnefont 2004]
- the enzyme is inactive with short-chain acyl-CoAs and intermediates of the branched-chain amino acid oxidation pathway; Homo sapiens [Violante 2013a]
- the enzyme is involved in long-chain fatty acid oxidation, overview; Rattus norvegicus [Doh 2005]
- the enzyme is rate-limiting in the mitochondrial fatty axid oxidation pathway, physiologic regulation, inhibition of fatty acid oxidation increases food intake, overview; Rattus norvegicus [Kuhajda 2007]
- the enzyme is rate-limiting in the mitochondrial fatty axid oxidation pathway, physiologic regulation, overview; Homo sapiens [Kuhajda 2007]
- acyl-CoA + L-carnitine -> CoA + L-acylcarnitine; Rattus norvegicus, Bos taurus, Valanga nigricornis, Ovis aries, Homo sapiens, Gallus gallus, Cavia porcellus, Mus musculus, Platyrrhini, Mesocricetus auratus, Sus scrofa [Morillas 2001, Fiol 1984, Derrick 1986, Sekas 1992, Ramsay 1988, Ramsay 1987, Fiol 1988, Lee 1983, Brindle 1985a, Zierz 1987, Ishii 1985, Murthy 1987, Murthy 1990a, Halperin 1979, Hoppel 1982, Kolodziej 1990, Ramsay 1991, Woeltje 1990a, Chung 1992, Kerner 1990, Ghadiminejad 1990, Gavino 1991, Woldegiorgis 1992, Ghadiminejad 1989, Ishii 1987]
- acyl-CoA + L-carnitine -> CoA + L-acylcarnitine; further papers [Gandour 1988, Kashfi 1991, Brindle 1985b, Brady 1987, Bartlett 1984, Cook 1984, Brosnan 1973, Paulson 1984, Pande 1986, Saggerson 1982, Stephens 1983, McCormick 1983a, McCormick 1983b, Bergstrom 1980, Declercq 1987, Woeltje 1990b, Lund 1987, Kopec 1973, Woldegiorgis 1985, Weis 1994, Singh 1995, Johnson 1995, Zhu 1997, Brown 1997, Schmidt 1998]
- acyl-CoA + L-carnitine -> CoA + L-acylcarnitine; further papers [Prip-Buus 1998, Jackson 2000, Nicot 2001, Abo-Hashema 2001, Nicot 2002, Bieber 1986]
- acyl-CoA + L-carnitine -> CoA + L-acylcarnitine (CPT I is the rate-limiting enzyme in beta-oxidation of long-chain fatty acids); Rattus norvegicus [De Vries 1997]
- acyl-CoA + L-carnitine -> CoA + L-acylcarnitine (CPT I, involved in regulation of fatty acid oxidation); Rattus norvegicus, Mus musculus [Kashfi 1994, Brown 1997, McGarry 2000]
- acyl-CoA + L-carnitine -> CoA + L-acylcarnitine (enzyme has a key function in regulation of fatty acid beta-oxidation); Rattus norvegicus, Homo sapiens [Murthy 1990b, Finocchiaro 1990, Haap 2002, McGarry 2000]
- acyl-CoA + L-carnitine -> CoA + L-acylcarnitine (enzyme is involved in apoptosis induction); Rattus norvegicus [Colquhoun 2002]
- acyl-CoA + L-carnitine <=> CoA + L-acylcarnitine; Bos taurus, Rattus norvegicus, Homo sapiens [Clarke 1981, Miyazawa 1983, Nic a'Bhaird 1998, Hertel 1999]
- acyl-CoA + L-carnitine <=> CoA + L-acylcarnitine (CPT I activity is involved in cardiac mitochondrial beta-oxidation flux control); Homo sapiens, Rattus norvegicus [Eaton 2001]
- acyl-CoA + L-carnitine <=> CoA + L-acylcarnitine (enzyme has a key function in regulation of fatty acid beta-oxidation); Pisum sativum [Masterson 2000]
- palmitoyl-CoA + L-carnitine -> CoA + L-palmitoylcarnitine; Homo sapiens, Rattus norvegicus, Sus scrofa, Felis catus, Mus musculus, Oncorhynchus mykiss, Megalobrama amblycephala, Ctenopharyngodon idella, Tachysurus fulvidraco, Myxocyprinus asiaticus [Kuhajda 2007, Lopez-Vinas 2007, Lyvers Peffer 2007, Lin 2005, Doh 2005, Stefanovic-Racic 2008, Aoi 2008, Morash 2008, Sorokina 2007, Okere 2007, Sierra 2008, Kuroda 2007, Sadana 2007, Hada 2014, Violante 2013a, Lu 2016, Violante 2013b, Hu 2015, Setoyama 2013, Zheng 2013, Liu 2014, Console 2014, Pucci 2016, Yao 2015]
- palmitoyl-CoA + L-carnitine -> CoA + L-palmitoylcarnitine (CPT I catalyzes the conversion of long-chain fatty acyl-CoAs to acyl carnitines in the presence of L-carnitine, a rate-limiting step in the transport of long-chain fatty acids from the cytoplasm to the mitochondrial matrix); Homo sapiens [Liu 2005]
- palmitoyl-CoA + L-carnitine -> CoA + L-palmitoylcarnitine (CPT I is considered the rate-limiting step in the oxidation of long-chain fatty acids and is an important site in the regulation of flux through beta-oxidation); Homo sapiens [Bruce 2007]
- palmitoyl-CoA + L-carnitine -> CoA + L-palmitoylcarnitine (enzyme inhibition reduces hepatic glucose production and plasma lipids in non-insulin-dependent diabetes mellitus, overview); Homo sapiens [Ratheiser 1991]
- palmitoyl-CoA + L-carnitine -> CoA + L-palmitoylcarnitine (regulation, mechanism, overview); Mus musculus, Homo sapiens, Mus musculus C57/BL6J [Shin 2006]
- palmitoyl-CoA + L-carnitine -> CoA + L-palmitoylcarnitine (the enzyme is important in mitochondrial fatty acid beta-oxidation, overview); Homo sapiens [Tamaoki 2002]
- palmitoyl-CoA + L-carnitine -> CoA + L-palmitoylcarnitine (the enzyme is the main regulatory enzyme involved in fatty acid oxidation); Mus musculus, Homo sapiens, Rattus norvegicus [Bentebibel 2006]
- palmitoyl-CoA + L-carnitine <=> L-palmitoylcarnitine + CoA (forward reaction by CPT I and reverse reaction by CPT II); Rattus norvegicus [De Vries 1997]

Enzyme: EC 2.3.1.21: carnitine O-palmitoyltransferase.
Protein:
- Cpt1b (Q924X2); Mus musculus [Aoi 2008]
- CPT1B (Q92523); Homo sapiens [Dai 2003, Bruce 2009]
- Cpt1c (Q8BGD5) (isoform CPT1C); Mus musculus [Zaugg 2011]
- CPT1C (Q8TCG5) (isoform CPT1C); Homo sapiens [Zaugg 2011]
- Cpt2 (P18886), Cpt1a (P32198) (Cpt2 (P18886): isoform CPT2); Rattus norvegicus [Jernberg 2017]
- Cpt2 (P18886), Cpt1a (P32198) (Cpt2 (P18886): male Sprague-Dawley rat; Cpt1a (P32198): male Sprague-Dawley rat); Rattus norvegicus [Stefanovic-Racic 2008]
- CPT2 (P23786); Homo sapiens [Yao 2008, Violante 2013a, Violante 2013b, Yao 2015, Menezes dos Reis 2019, Motlagh 2016, Lee 2020]
- CPT2 (P23786) (isoform CPT2); Homo sapiens [Violante 2010]
- CPT2 (P23786), CPT1A (P50416) (CPT1-B; CPT1-C; CPT2 (P23786): CPT2; CPT1A (P50416): CPT1A; CPT1-A); Homo sapiens [Bonnefont 2004]
- CPT2 (P23786), CPT1C (Q8TCG5), CPT1B (Q92523) (CPT2 (P23786): mitochondrial isoform isoform CTP1B; CPT1C (Q8TCG5): brain isoform CTP1C; CPT1B (Q92523): muscle isoform isoform CTP1B); Homo sapiens [Guan 2019]
- M4H3I4, M4H3S7, M4H428, M4H4E4 (M4H3I4: yellow catfish; M4H3S7: yellow catfish; M4H428: yellow catfish; M4H4E4: yellow catfish); Tachysurus fulvidraco [Zheng 2013]
- Q5US13; Sus scrofa [Relat 2004]
- Q7YQR7, CPTIB (Q8SPI7); Ovis aries [Price 2003]

References:
[Morillas 2001] Morillas, M.; Gomez-Puertas, P.; Roca, R.; Serra, D.; Asins, G.; Valencia, A.; Hegardt, F.G. Structural model of the catalytic core of carnitine palmitoyltransferase I and carnitine octanoyltransferase (COT). Mutation of CPT 1 histidine 473 and alanine 381 and COT alanine 238 impairs the catalytic activity (2001), J. Biol. Chem., 276, 45001-45008.
[Fiol 1984] Fiol, C.J.; Bieber, L.L. Sigmoid kinetics of purified beef heart mitochondrial carnitine palmitoyltransferase. Effect of pH and malonyl-CoA (1984), J. Biol. Chem., 259, 13084-13088.
[Derrick 1986] Derrick, J.P.; Tubbs, P.K.; Ramsay, R.R. Purification and properties of an easily solubilized L-carnitine palmitoyltransferase from beef liver mitochondria (1986), Biochem. Soc. Trans., 14, 698.
[Sekas 1992] Sekas, G.; Paul, H.S. Inhibition of carnitine acyltransferase activities by bile acids in rat liver peroxisomes (1992), Biochim. Biophys. Acta, 1125, 396-402.
[Clarke 1981] Clarke, P.R.H.; Bieber, L.L. Isolation and purification of mitochondrial carnitine octanoyltransferase activities from beef heart (1981), J. Biol. Chem., 256, 9861-9868.
[Ramsay 1988] Ramsay, R.R. The soluble carnitine palmitoyltransferase from bovine liver. A comparison with the enzymes from peroxisomes and from the mitochondrial inner membrane (1988), Biochem. J., 249, 239-245.
[Ramsay 1987] Ramsay, R.R.; Derrick, J.P.; Friend, A.S.; Tubbs, P.K. Purification and properties of the soluble carnitine palmitoyltransferase from bovine liver mitochondria (1987), Biochem. J., 244, 271-278.
[Miyazawa 1983] Miyazawa, S.; Ozaka, H.; Osumi, T.; Hashiomoto, T. Purification and properties of carnitine octanoyltransferase and carnitine palmitoyltransferase from rat liver (1983), J. Biochem., 94, 529-542.
[Fiol 1988] Fiol, C.J.; Bieber, L.L. Effects of octylglucoside and Triton X-100 on the kinetics and specificity of carnitine palmitoyltransferase (1988), Lipids, 23, 120-125.
[Lee 1983] Lee, C.W.; Tan, C.H. Hexokinase and carnitine palmitoyltransferase activities in flight muscles of grashopper Valanga nigricornis (Burm.) (1983), Comp. Biochem. Physiol. B, 74, 791-792.
[Brindle 1985a] Brindle, N.P.J.; Zammit, V.A.; Pogson, C.I. Inhibition of sheep liver carnitine palmitoyltransferase by methylmalonyl-CoA (1985), Biochem. Soc. Trans., 13, 880-881.
[Zierz 1987] Zierz, S.; Engel, A.G. Different sites of inhibition of carnitine palmitoyltransferase by malonyl-CoA, and by acetyl-CoA and CoA, in human skeletal muscle (1987), Biochem. J., 245, 205-209.
[Ishii 1985] Ishii, S.; Ishii, H.; Suga, T. The presence of peroxisomal carnitine palmitoyltransferase in chick embryo liver (1985), J. Biochem., 98, 747-755.
[Murthy 1987] Murthy, M.S.R.; Pande, S.V. Some differences in the properties of carnitine palmitoyltransferase activities of the mitochondrial outer and inner membranes (1987), Biochem. J., 248, 727-733.
[Murthy 1990a] Murthy, M.S.R.; Pande, S.V. Characterization of a solubilized malonyl-CoA-sensitive carnitine palmitoyltransferase from the mitochondrial outer membrane as a protein distinct from the malonyl-CoA-insensitive carnitine palmitoyltransferase of the inner membrane (1990), Biochem. J., 268, 599-604.
[Halperin 1979] Halperin, M.L.; Pande, S.V. Fatty acyl group transport into mitochondria: carnitine palmitoyl transferases EC 2.3.1.23 and the carnitine-acylcarnitine translocase (1979), Methods Enzymol., 56, 368-378.
[Hoppel 1982] Hoppel, C.L. Carnitine and carnitine palmitoyltransferase in fatty acid oxidation and ketosis (1982), Fed. Proc., 41, 2853-2857.
[Kolodziej 1990] Kolodziej, M.P.; Zammit, V.A. Sensitivity of inhibition of rat liver mitochondrial outer-membrane carnitine palmitoyltransferase by malonyl-CoA to chemical- and temperature-induced changes in membrane fluidity (1990), Biochem. J., 272, 421-425.
[Ramsay 1991] Ramsay, R.R.; Mancinelli, G.; Arduini, A. Carnitine palmitoyltransferase in human erythrocyte membrane. Properties and malonyl-CoA sensitivity (1991), Biochem. J., 275, 685-688.
[Woeltje 1990a] Woeltje, K.F.; Esser, V.; Weis, B.C.; Sen, A.; Cox, W.F.; McPaul, M.J.; Slaughter, C.A.; Foster, D.W.; McGarry, J.D. Cloning, sequencing, and expression of a cDNA encoding rat liver mitochondrial carnitine palmitoyltransferase II (1990), J. Biol. Chem., 265, 10720-10725.
[Chung 1992] Chung, C.H.; Woldegiorgis, G.; Dai, G.; Shrago, E.; Bieber, L.L. Conferral of malonyl coenzyme A sensitivity to purified rat heart mitochondrial carnitine palmitoyltransferase (1992), Biochemistry, 31, 9777-9783.
[Kerner 1990] Kerner, J.; Bieber, L. Isolation of a malonyl-CoA-sensitive CPT/beta-oxidation enzyme complex from heart mitochondria (1990), Biochemistry, 29, 4326-4334.
[Ghadiminejad 1990] Ghadiminejad, I.; Saggerson, E.D. Carnitine palmitoyltransferase (CPT2) from liver mitochondrial inner membrane becomes inhibitable by malonyl-CoA if reconstituted with outer membrane malonyl-CoA binding protein (1990), FEBS Lett., 269, 406-408.
[Gavino 1991] Gavino, G.R.; Gavino, V.C. Rat liver outer mitochondrial carnitine palmitoyltransferase activity towards long-chain polyunsaturated fatty acids and their CoA esters (1991), Lipids, 26, 266-270.
[Woldegiorgis 1992] Woldegiorgis, G.; Fibich, B.; Contreras, L.; Shrago, E. Restoration of malonyl-CoA sensitivity of soluble rat liver mitochondria carnitine palmitoyltransferase by reconstitution with a partially purified malonyl-CoA binding protein (1992), Arch. Biochem. Biophys., 295, 348-351.
[Ghadiminejad 1989] Ghadiminejad, I.; Saggerson, D. A simple method for the purification of carnitine palmitoyl transferase 2 from rat liver (1989), Biochem. Soc. Trans., 17, 348-349.
[Murthy 1990b] Murthy, M.S.R.; Ramsay, R.R.; Pande, S.V. Carnitine analogues and carnitine palmitoyltransferases (1990), Biochem. Soc. Trans., 18, 604-605.
[Ishii 1987] Ishii, S.; Ishii, H.; Watanabe, T.; Suga, T. Purification and properties of peroxisomal carnitine palmitoyltransferase in chick embryo liver (1987), Biochim. Biophys. Acta, 924, 530-542.
[Gandour 1988] Gandour, R.D.; Colucci, W.J.; Stelly, T.C.; Brady, P.S.; Brady, L.J. Hemipalmitoylcarnitinium, a strong competitive inhibitor of purified hepatic carnitine palmitoyltransferase (1988), Arch. Biochem. Biophys., 267, 515-520.
[Kashfi 1991] Kashfi, K.; Cook, G.A. Malonyl-CoA inhibits proteolysis of carnitine palmitoyltransferase (1991), Biochem. Biophys. Res. Commun., 178, 600-605.
[Brindle 1985b] Brindle, N.P.J.; Zammit, V.A.; Pogson, C.I. Regulation of carnitine palmitoyltransferase activity by malonyl-CoA in mitochondria from sheep liver, a tissue with a low capacity for fatty acid synthesis (1985), Biochem. J., 232, 177-182.
[Brady 1987] Brady, P.S.; Dunker, A.K.; Brady, L.J. Characterization of hepatic carnitine palmitoyltransferase. Use of bromoacyl derivatives and antibodies (1987), Biochem. J., 241, 751-757.
[Bartlett 1984] Bartlett, K.; Sherratt, H.S.A.; Turnbull, D.M. Inhibition of hepatic and skeletal muscle carnitine palmitoyltransferase I by 2[5(4-chlorophenyl)pentyl]-oxirane-2-carbonyl-CoA (1984), Biochem. Soc. Trans., 12, 688-689.
[Cook 1984] Cook, G.A. Differences in the sensitivity of carnitine palmitoyltransferase to inhibition by malonyl-CoA are due to differences in Ki values (1984), J. Biol. Chem., 259, 12030-12033.
[Brosnan 1973] Brosnan, J.T.; Kopec, B.; Fritz, I.B. The localization of carnitine palmitoyltransferase on the inner membrane of bovine liver mitochondria (1973), J. Biol. Chem., 248, 4075-4082.
[Paulson 1984] Paulson, D.J.; Ward, K.M.; Shug, A.L. Malonyl CoA inhibition of carnitine palmityltransferase in rat heart mitochondria (1984), FEBS Lett., 176, 381-384.
[Pande 1986] Pande, S.V.; Murthy, M.S.R.; Noel, H. Differential effects of phosphatidylcholine and cardiolipin on carnitine palmitoyltransferase activity (1986), Biochim. Biophys. Acta, 877, 223-230.
[Saggerson 1982] Saggerson, E.D.; Carpenter, C.A. Sensitivity of brown-adipose-tissue carnitine palmitoyltransferase to inhibition by malonyl-CoA (1982), Biochem. J., 204, 373-375.
[Stephens 1983] Stephens, T.W.; Cook, G.A.; Harris, R.A. Effect of pH on malonyl-CoA inhibition of carnitine palmitoyltransferase I (1983), Biochem. J., 212, 521-524.
[McCormick 1983a] McCormick, K.; Notar-Francesco, V.J. Importance of albumin binding in the assay for carnitine palmitoyltransferase (1983), Biochem. J., 216, 495-498.
[McCormick 1983b] McCormick, K.; Notar-Francesco, V.J.; Sriwatanakul, K. Inhibition by acetyl-CoA of hepatic carnitine acyltransferase and fatty acid oxidation (1983), Biochem. J., 216, 499-502.
[Bergstrom 1980] Bergstrom, J.D.; Reitz, R.C. Studies on carnitine palmitoyl transferase: the similar nature of CPTi (inner form) and CPTo (outer form) (1980), Arch. Biochem. Biophys., 204, 71-79.
[Finocchiaro 1990] Finocchiaro, G.; Colombo, I.; DiDonato, S. Purification, characterization and partial amino acid sequences of carnitine palmitoyl-transferase from human liver (1990), FEBS Lett., 274, 163-166.
[Declercq 1987] Declercq, P.E.; Falck, J.R.; Kuwajima, M.; Tyminski, H.; Foster, D.W.; McGarry, J.D. Characterization of the mitochondrial carnitine palmitoyltransferase enzyme system. I. Use of inhibitors (1987), J. Biol. Chem., 262, 9812-9821.
[Woeltje 1990b] Woeltje, K.F.; Esser, V.; Weis, B.C.; Cox, W.F.; Schroeder, J.G.; Liao, S.L.; Foster, D.W.; McGarry, J.D. Inter-tissue and inter-species characteristics of the mitochondrial carnitine palmitoyltransferase enzyme system (1990), J. Biol. Chem., 265, 10714-10719.
[Lund 1987] Lund, H. Carnitine palmitoyltransferase: characterization of a labile detergent-extracted malonyl-CoA-sensitive enzyme from rat liver mitochondria (1987), Biochim. Biophys. Acta, 918, 67-75.
[Kopec 1973] Kopec, B.; Fritz, I.B. Comparison of properties of carnitine palmitoyltransferase I with those of carnitine palmitoyltransferase II, and preparation of antibodies to carnitine palmitoyltransferases (1973), J. Biol. Chem., 248, 4069-4074.
[Woldegiorgis 1985] Woldegiorgis, G.; Bremer, J.; Shrago, E. Substrate inhibition of carnitine palmitoyltransferase by palmitoyl-CoA and activation by phospholipids and proteins (1985), Biochim. Biophys. Acta, 837, 135-140.
[Weis 1994] Weis, B.C.; Cowan, A.T.; Brown, N.; Foster, D.W.; McGarry, J.D. Use of a selective inhibitor of liver carnitine palmitoyltransferase I (CPT I) allows quantification of its contribution to total CPT I activity in rat heart. Evidence that the dominant cardiac CPT I isoform is identical to the skeletal muscle enzyme (1994), J. Biol. Chem., 269, 26443-26448.
[Kashfi 1994] Kashfi, K.; Mynatt, R.L.; Cook, G.A. Hepatic carnitine palmitoyltransferase-I has two independent inhibitory binding sites for regulation of fatty acid oxidation (1994), Biochim. Biophys. Acta, 1212, 245-252.
[Singh 1995] Singh, H.; Poulos, A. Substrate specificity of rat liver mitochondrial carnitine palmitoyl transferase I: evidence against alpha-oxidation of phytanic acid in rat liver mitochondria (1995), FEBS Lett., 359, 179-183.
[Johnson 1995] Johnson, T.M.; Mann, W.R.; Dragland, C.J.; Anderson, R.C.; Nemecek, G.M.; Bell, P.A. Over-expression and characterization of active recombinant rat liver carnitine palmitoyltransferase II using baculovirus (1995), Biochem. J., 309, 689-693.
[Zhu 1997] Zhu, H.; Shi, J.; Cregg, J.M.; Woldegiorgis, G. Reconstitution of highly expressed human heart muscle carnitine palmitoyltransferase I (1997), Biochem. Biophys. Res. Commun., 239, 498-502.
[De Vries 1997] De Vries, Y.; Arvidson, D.N.; Waterham, H.R.; Cregg, J.M.; Woldegiorgis, G. Functional characterization of mitochondrial carnitine palmitoyltransferases I and II expressed in the yeast Pichia pastoris (1997), Biochemistry, 36, 5285-5292.
[Brown 1997] Brown, N.F.; Hill, J.K.; Esser, V.; Kirkland, J.L.; Corkey, B.E.; Foster, D.W.; McGarry, J.D. Mouse white adipocytes and 3T3-L1 cells display an anomalous pattern of carnitine palmitoyltransferase (CPT) I isoform expression during differentiation. Inter-tissue and inter-species expression of CPT I and CPT II enzymes (1997), Biochem. J., 327, 225-231.
[Schmidt 1998] Schmidt, I.; Herpin, P. Carnitine palmitoyltransferase I (CPT I) activity and its regulation by malonyl-CoA are modulated by age and cold exposure in skeletal muscle mitochondria from newborn pigs (1998), J. Nutr., 128, 886-893.
[Nic a'Bhaird 1998] Nic a'Bhaird, N.; Yankovskaya, V.; Ramsay, R.R. Active sites residues of beef liver carnitine octanoyltransferase (COT) and carnitine palmitoyltransferase (CPT-II) (1998), Biochem. J., 330, 1029-1036.
[Prip-Buus 1998] Prip-Buus, C.; Cohen, I.; Kohl, C.; Esser, V.; McGarry, J.D.; Girard, J. Topological and functional analysis of the rat liver carnitine palmitoyltransferase 1 expressed in Saccharomyces cerevisiae (1998), FEBS Lett., 429, 173-178.
[Hertel 1999] Hertel, K.; Gellerich, F.N.; Hein, W.; Zierz, S. Kinetic investigation of carnitine palmitoyltransferases in homogenates of human skeletal muscle using L-amino-carnitine and malonyl-CoA (1999), Adv. Exp. Med. Biol., 466, 87-93.
[Jackson 2000] Jackson, V.N.; Cameron, J.M.; Fraser, F.; Zammit, V.A.; Price, N.T. Use of six chimeric proteins to investigate the role of intramolecular interactions in determining the kinetics of carnitine palmitoyltransferase I isoforms (2000), J. Biol. Chem., 275, 19560-19566.
[Masterson 2000] Masterson, C.; Wood, C. Carnitine palmitoyltransferases in pea leaf chloroplasts: partial purification, location, and properties (2000), Can. J. Bot., 78, 328-335.
[Eaton 2001] Eaton, S.; Fukumoto, K.; Paladio Duran, N.; Pierro, A.; Spitz, L.; Quant, P.A.; Bartlett, K. Carnitine palmitoyl transferase I and the control of myocardial beta-oxidation flux (2001), Biochem. Soc. Trans., 29, 245-250.
[Nicot 2001] Nicot, C.; Hegardt, F.G.; Woldegiorgis, G.; Haro, D.; Marrero, P.F. Pig liver carnitine palmitoyltransferase I, with low Km for carnitine and high sensitivity to malonyl-CoA inhibition, is a natural chimera of rat liver and muscle enzymes (2001), Biochemistry, 40, 2260-2266.
[Abo-Hashema 2001] Abo-Hashema, K.A.H.; Cake, M.H.; Lukas, M.A.; Knudsen, J. The interaction of acyl-CoA with acyl-CoA binding protein and carnitine palmitoyltransferase I (2001), Int. J. Biochem. Cell Biol., 33, 807-815.
[Haap 2002] Haap, M.; Thamer, C.; Machann, J.; Tschritter, O.; Loblein, K.; Kellerer, M.; Schick, F.; Jacob, S.; Haring, H.U.; Stumvoll, M. Metabolic characterization of a woman homozygous for the Ser113Leu missense mutation in carnitine palmitoyl transferase II (2002), J. Clin. Endocrinol. Metab., 87, 2139-2143.
[Colquhoun 2002] Colquhoun, A. Gamma-linolenic acid alters the composition of mitochondrial membrane subfractions, decreases outer mitochondrial membrane binding of hexokinase and alters carnitine palmitoyltransferase I properties in the Walker 256 rat tumour (2002), Biochim. Biophys. Acta, 1583, 74-84.
[Nicot 2002] Nicot, C.; Relat, J.; Woldegiorgis, G.; Haro, D.; Marrero, P.F. Pig liver carnitine palmitoyltransferase: chimera studies show that both the N- and C-terminal regions of the enzyme are important for the unusual high malonyl-CoA sensitivity (2002), J. Biol. Chem., 277, 10044-10049.
[McGarry 2000] McGarry, J.D.; Brown, N.F. Reconstitution of purified, active and malonyl-CoA-sensitive rat liver carnitine palmitoyltransferase I: relationship between membrane environment and malonyl-CoA sensitivity (2000), Biochem. J., 349, 179-187.
[Bieber 1986] Bieber, L.L.; Fiol, C. Purification and assay of carnitine acyltransferases (1986), Methods Enzymol., 123, 276-284.
[Dai 2003] Dai, J.; Zhu, H.; Woldegiorgis, G. Leucine-764 near the extreme C-terminal end of carnitine palmitoyltransferase I is important for activity (2003), Biochem. Biophys. Res. Commun., 301, 758-763.
[Price 2003] Price, N.T.; Jackson, V.N.; van der Leij, F.R.; Cameron, J.M.; Travers, M.T.; Bartelds, B.; Huijkman, N.C.; Zammit, V.A. Cloning and expression of the liver and muscle isoforms of ovine carnitine palmitoyltransferase 1: residues within the N-terminus of the muscle isoform influence the kinetic properties of the enzyme (2003), Biochem. J., 372, 871-879.
[Relat 2004] Relat, J.; Nicot, C.; Gacias, M.; Woldegiorgis, G.; Marrero, P.F.; Haro, D. Pig muscle carnitine palmitoyltransferase I (CPTI beta), with low Km for carnitine and low sensitivity to malonyl-CoA inhibition, has kinetic characteristics similar to those of the rat liver (CPTI alpha) enzyme (2004), Biochemistry, 43, 12686-12691.
[Bonnefont 2004] Bonnefont, J.P.; Djouadi, F.; Prip-Buus, C.; Gobin, S.; Munnich, A.; Bastin, J. Carnitine palmitoyltransferases 1 and 2: biochemical, molecular and medical aspects (2004), Mol. Aspects Med., 25, 495-520.
[Bruce 2007] Bruce, C.R.; Brolin, C.; Turner, N.; Cleasby, M.E.; van der Leij, F.R.; Cooney, G.J.; Kraegen, E.W. Overexpression of carnitine palmitoyltransferase I in skeletal muscle in vivo increases fatty acid oxidation and reduces triacylglycerol esterification (2007), Am. J. Physiol. Endocrinol. Metab., 292, E1231-E1237.
[Bentebibel 2006] Bentebibel, A.; Sebastian, D.; Herrero, L.; Lopez-Vinas, E.; Serra, D.; Asins, G.; Gomez-Puertas, P.; Hegardt, F.G. Novel effect of C75 on carnitine palmitoyltransferase I activity and palmitate oxidation (2006), Biochemistry, 45, 4339-4350.
[Tamaoki 2002] Tamaoki, Y.; Kimura, M.; Hasegawa, Y.; Iga, M.; Inoue, M.; Yamaguchi, S. A survey of Japanese patients with mitochondrial fatty acid beta-oxidation and related disorders as detected from 1985 to 2000 (2002), Brain Dev., 24, 675-680.
[Kuhajda 2007] Kuhajda, F.P.; Ronnett, G.V. Modulation of carnitine palmitoyltransferase-1 for the treatment of obesity (2007), Curr. Opin. Investig. Drugs, 8, 312-317.
[Shin 2006] Shin, E.S.; Cho, S.Y.; Lee, E.H.; Lee, S.J.; Chang, I.S.; Lee, T.R. Positive regulation of hepatic carnitine palmitoyl transferase 1A (CPT1A) activities by soy isoflavones and L-carnitine (2006), Eur. J. Nutr., 45, 159-164.
[Liu 2005] Liu, H.; Zheng, G.; Treber, M.; Dai, J.; Woldegiorgis, G. Cysteine-scanning mutagenesis of muscle carnitine palmitoyltransferase I reveals a single cysteine residue (Cys-305) is important for catalysis (2005), J. Biol. Chem., 280, 4524-4531.
[Lopez-Vinas 2007] Lopez-Vinas, E.; Bentebibel, A.; Gurunathan, C.; Morillas, M.; de Arriaga, D.; Serra, D.; Asins, G.; Hegardt, F.G.; Gomez-Puertas, P. Definition by functional and structural analysis of two malonyl-CoA sites in carnitine palmitoyltransferase 1A (2007), J. Biol. Chem., 282, 18212-18224.
[Lyvers Peffer 2007] Lyvers Peffer, P.; Lin, X.; Jacobi, S.K.; Gatlin, L.A.; Woodworth, J.; Odle, J. Ontogeny of carnitine palmitoyltransferase I activity, carnitine-Km, and mRNA abundance in pigs throughout growth and development (2007), J. Nutr., 137, 898-903.
[Lin 2005] Lin, X.; House, R.; Odle, J. Ontogeny and kinetics of carnitine palmitoyltransferase in liver and skeletal muscle of the domestic felid (Felis domestica) (2005), J. Nutr. Biochem., 16, 331-338.
[Doh 2005] Doh, K.O.; Kim, Y.W.; Park, S.Y.; Lee, S.K.; Park, J.S.; Kim, J.Y. Interrelation between long-chain fatty acid oxidation rate and carnitine palmitoyltransferase 1 activity with different isoforms in rat tissues (2005), Life Sci., 77, 435-443.
[Ratheiser 1991] Ratheiser, K.; Schneeweiss, B.; Waldhaeusl, W.; Fasching, P.; Korn, A Nowotny, P.; Rohac, M.; Wolf, H.P.O.: Inhibition by etomoxir of carnitine palmitoyltransferase I reduces hepatic glucose production and plasma lipids in non-insulin-dependent diabetes mellitus (1991), Metabolism, 40, 1185-1190.
[Wolfgang 2006] Wolfgang, M.J.; Kurama, T.; Dai, Y.; Suwa, A.; Asaumi, M.; Matsumoto, S.; Cha, S.H.; Shimokawa, T.; Lane, M.D. The brain-specific carnitine palmitoyltransferase-1c regulates energy homeostasis (2006), Proc. Natl. Acad. Sci. USA, 103, 7282-7287.
[Stefanovic-Racic 2008] Stefanovic-Racic, M.; Perdomo, G.; Mantell, B.S.; Sipula, I.J.; Brown, N.F.; ODoherty, R.M. A moderate increase in carnitine palmitoyltransferase 1a activity is sufficient to substantially reduce hepatic triglyceride levels (2008), Am. J. Physiol. Endocrinol. Metab., 294, E969-E977.
[Aoi 2008] Aoi, W.; Naito, Y.; Takanami, Y.; Ishii, T.; Kawai, Y.; Akagiri, S.; Kato, Y.; Osawa, T.; Yoshikawa, T. Astaxanthin improves muscle lipid metabolism in exercise via inhibitory effect of oxidative CPT I modification (2008), Biochem. Biophys. Res. Commun., 366, 892-897.
[Morash 2008] Morash, A.J.; Kajimura, M.; McClelland, G.B. Intertissue regulation of carnitine palmitoyltransferase I (CPTI): mitochondrial membrane properties and gene expression in rainbow trout (Oncorhynchus mykiss) (2008), Biochim. Biophys. Acta, 1778, 1382-1389.
[Sorokina 2007] Sorokina, N.; ODonnell, J.M.; McKinney, R.D.; Pound, K.M.; Woldegiorgis, G.; LaNoue, K.F.; Ballal, K.; Taegtmeyer, H.; Buttrick, P.M.; Lewandowski, E.D. Recruitment of compensatory pathways to sustain oxidative flux with reduced carnitine palmitoyltransferase I activity characterizes inefficiency in energy metabolism in hypertrophied hearts (2007), Circulation, 115, 2033-2041.
[Okere 2007] Okere, I.C.; Chandler, M.P.; McElfresh, T.A.; Rennison, J.H.; Kung, T.A.; Hoit, B.D.; Ernsberger, P.; Young, M.E.; Stanley, W.C. Carnitine palmitoyl transferase-I inhibition is not associated with cardiac hypertrophy in rats fed a high-fat diet (2007), Clin. Exp. Pharmacol. Physiol., 34, 113-119.
[Sierra 2008] Sierra, A.Y.; Gratacos, E.; Carrasco, P.; Clotet, J.; Urena, J.; Serra, D.; Asins, G.; Hegardt, F.G.; Casals, N. CPT1c is localized in endoplasmic reticulum of neurons and has carnitine palmitoyltransferase activity (2008), J. Biol. Chem., 283, 6878-6885.
[Kuroda 2007] Kuroda, T.; Hirota, H.; Fujio, Y.; Sugiyama, S.; Masaki, M.; Hiramoto, Y.; Shioyama, W.; Okamoto, K.; Hori, M.; Yamauchi-Takihara, K. Carbacyclin induces carnitine palmitoyltransferase-1 in cardiomyocytes via peroxisome proliferator-activated receptor (PPAR) delta independent of the IP receptor signaling pathway (2007), J. Mol. Cell. Cardiol., 43, 54-62.
[Sadana 2007] Sadana, P.; Zhang, Y.; Song, S.; Cook, G.A.; Elam, M.B.; Park, E.A. Regulation of carnitine palmitoyltransferase I (CPT-Ialpha) gene expression by the peroxisome proliferator activated receptor gamma coactivator (PGC-1) isoforms (2007), Mol. Cell. Endocrinol., 267, 6-16.
[Bruce 2009] Bruce, C.R.; Hoy, A.J.; Turner, N.; Watt, M.J.; Allen, T.L.; Carpenter, K.; Cooney, G.J.; Febbraio, M.A.; Kraegen, E.W. Overexpression of carnitine palmitoyltransferase-1 in skeletal muscle is sufficient to enhance fatty acid oxidation and improve high-fat diet-induced insulin resistance (2009), Diabetes, 58, 550-558.
[Yao 2008] Yao, D.; Mizuguchi, H.; Yamaguchi, M.; Yamada, H.; Chida, J.; Shikata, K.; Kido, H. Thermal instability of compound variants of carnitine palmitoyltransferase II and impaired mitochondrial fuel utilization in influenza-associated encephalopathy (2008), Hum. Mutat., 29, 718-727.
[Violante 2010] Violante, S.; Ijlst, L.; van Lenthe, H.; de Almeida, I.T.; Wanders, R.J.; Ventura, F.V. Carnitine palmitoyltransferase 2: New insights on the substrate specificity and implications for acylcarnitine profiling (2010), Biochim. Biophys. Acta, 1802, 728-732.
[Zaugg 2011] Zaugg, K.; Yao, Y.; Reilly, P.T.; Kannan, K.; Kiarash, R.; Mason, J.; Huang, P.; Sawyer, S.K.; Fuerth, B.; Faubert, B.; Kalliomaeki, T.; Elia, A.; Luo, X.; Nadeem, V.; Bungard, D.; Yalavarthi, S.; Growney, J.D.; Wakeham, A.; Moolani, Y.; Silvester, J.; Ten, A.Y.; Bakker, W.; Tsuchihara, K.; Berger, S.L.; H, H.i. Carnitine palmitoyltransferase 1C promotes cell survival and tumor growth under conditions of metabolic stress (2011), Genes Dev., 25, 1041-1051.
[Hada 2014] Hada, T.; Yamamoto, T.; Yamamoto, A.; Ohkura, K.; Yamazaki, N.; Takiguchi, Y.; Shinohara, Y. Comparison of the catalytic activities of three isozymes of carnitine palmitoyltransferase 1 expressed in COS7 cells (2014), Appl. Biochem. Biotechnol., 172, 1486-1496.
[Violante 2013a] Violante, S.; Ijlst, L.; Ruiter, J.; Koster, J.; van Lenthe, H.; Duran, M.; de Almeida, I.T.; Wanders, R.J.; Houten, S.M.; Ventura, F.V. Substrate specificity of human carnitine acetyltransferase: Implications for fatty acid and branched-chain amino acid metabolism (2013), Biochim. Biophys. Acta, 1832, 773-779.
[Lu 2016] Lu, K.L.; Zhang, D.D.; Wang, L.N.; Xu, W.N.; Liu, W.B. Molecular characterization of carnitine palmitoyltransferase IA in Megalobrama amblycephala and effects on its expression of feeding status and dietary lipid and berberine (2016), Comp. Biochem. Physiol. B, 191, 20-25.
[Violante 2013b] Violante, S.; Ijlst, L.; Te Brinke, H.; Tavares de Almeida, I.; Wanders, R.J.; Ventura, F.V.; Houten, S.M. Carnitine palmitoyltransferase 2 and carnitine/acylcarnitine translocase are involved in the mitochondrial synthesis and export of acylcarnitines (2013), FASEB J., 27, 2039-2044.
[Hu 2015] Hu, W.; Luo, Z.; Mai, K.S.; Liu, C.X.; Zheng, J.L. Ontogeny and kinetics of carnitine palmitoyltransferase I in hepatopancreas and skeletal muscle of grass carp (Ctenopharyngodon idella) (2015), Fish Physiol. Biochem., 41, 1393-1401.
[Setoyama 2013] Setoyama, D.; Fujimura, Y.; Miura, D. Metabolomics reveals that carnitine palmitoyltransferase-1 is a novel target for oxidative inactivation in human cells (2013), Genes Cells, 18, 1107-1119.
[Zheng 2013] Zheng, J.; Luo, Z.; Zhu, Q.; Chen, Q.; Gong, Y. Molecular characterization, Tissue distribution and kinetic analysis of carnitine palmitoyltransferase I in juvenile yellow catfish Pelteobagrus fulvidraco (2013), Genomics, 101, 195-203.
[Liu 2014] Liu, C.X.; Luo, Z.; Hu, W.; Tan, X.Y.; Zheng, J.L.; Chen, Q.L.; Zhu, Q.L. Kinetics of carnitine palmitoyltransferase I (CPT I) in Chinese sucker (Myxocyprinus asiaticus) change with its development (2014), Lipids, 49, 173-181.
[Console 2014] Console, L.; Giangregorio, N.; Indiveri, C.; Tonazzi, A. Carnitine/acylcarnitine translocase and carnitine palmitoyltransferase 2 form a complex in the inner mitochondrial membrane (2014), Mol. Cell. Biochem., 394, 307-314.
[Pucci 2016] Pucci, S.; Zonetti, M.J.; Fisco, T.; Polidoro, C.; Bocchinfuso, G.; Palleschi, A.; Novelli, G.; Spagnoli, L.G.; Mazzarelli, P. Carnitine palmitoyl transferase-1A (CPT1A): a new tumor specific target in human breast cancer (2016), Oncotarget, 12, 19982-19996.
[Yao 2015] Yao, M.; Cai, M.; Yao, D.; Xu, X.; Yang, R.; Li, Y.; Zhang, Y.; Kido, H.; Yao, D. Abbreviated half-lives and impaired fuel utilization in carnitine palmitoyltransferase II variant fibroblasts (2015), PLoS ONE, 10, e0119936.
[Menezes dos Reis 2019] Menezes dos Reis, L.; Adamoski, D.; Ornitz Oliveira Souza, R.; Rodrigues Ascencao, C.F.; Sousa de Oliveira, K.R.; Correa-da-Silva, F.; Malta de Sa Patroni, F.; Meira Dias, M.; Consonni, S.R.; Mendes de Moraes-Vieira, P.M.; Silber, A.M.; Dias, S.M.G. Dual inhibition of glutaminase and carnitine palmitoyltransferase decreases growth and migration of glutaminase inhibition-resistant triple-negative breast cancer cells (2019), J. Biol. Chem., 294, 9342-9357 .
[Guan 2019] Guan, L.; Chen, Y.; Wang, Y.; Zhang, H.; Fan, S.; Gao, Y.; Jiao, T.; Fu, K.; Sun, J.; Yu, A.; Huang, M.; Bi, H. Effects of carnitine palmitoyltransferases on cancer cellular senescence (2019), J. Cell. Physiol., 234, 1707-1719 .
[Jernberg 2017] Jernberg, J.N.; Bowman, C.E.; Wolfgang, M.J.; Scafidi, S. Developmental regulation and localization of carnitine palmitoyltransferases (CPTs) in rat brain (2017), J. Neurochem., 142, 407-419 .
[Motlagh 2016] Motlagh, L.; Golbik, R.; Sippl, W.; Zierz, S. Stabilization of the thermolabile variant S113L of carnitine palmitoyltransferase II (2016), Neurol. Genet., 2, e53 .
[Lee 2020] Lee, J.; Hyon, J.; Min, J.; Huh, Y.; Kim, H.; Lee, H.; Yun, S.; Choi, C.; Jeong Ha, S.; Park, J.; Chung, Y.; Jeong, H.; Ha, S.; Jung, S.; Kim, Y.; Han, E. Mitochondrial carnitine palmitoyltransferase 2 is involved in Nepsilon-(carboxymethyl)-lysine-mediated diabetic nephropathy (2020), Pharmacol. Res., 152, 104600 .